Decreased sperm quantity or quality in the adult, Decreased fertility leads to Decrease, Reproduction
Key event relationship 3619, AOP-Wiki
Upstream event: Decreased sperm quantity or quality in the adult, Decreased fertility
Downstream event: Decrease, Reproduction

Part of:
- Emerging OPFRS reproductive outcome pathway (AOP 595)